Organism: Homo sapiens
Modification: phosphorylation

Substrates and sites (the sources may list a subunit or partner of the modifying enzyme):
1. AR: Ser516 [SIGNOR; PMID 21157430]
2. CDK12: Thr893 [SIGNOR; PMID 24662513]
3. CDK2: Thr160 [RLIMS-P, SIGNOR; PMID 25788262, 10085115]
4. CDK4: Thr172 [SIGNOR; PMID 8139570]
5. E2F1: Ser403 [HPRD, KEA, PhosphoSite, SIGNOR, Sparser, phosphoELM; PMID 10428966, 17050006]
6. ESR1: Ser102 [HPRD, KEA, PhosphoSite, phosphoELM; PMID 10949034, 16076840]; Ser104 [HPRD, KEA, PhosphoSite, phosphoELM; PMID 10428798, 10949034, 16076840, 8308015]; Ser106 [HPRD, KEA, PhosphoSite, phosphoELM; PMID 10428798, 10949034, 16076840, 8308015]; Ser118 [SIGNOR; PMID 10949034]
7. NR5A1: Ser203 [SIGNOR; PMID 17901130]
8. POLR2A: Ser1619 [SIGNOR; PMID 14662762, 24746699]; Ser1626 [SIGNOR; PMID 14662762, 24746699]; Ser1647 [SIGNOR; PMID 14662762, 24746699]; Ser1654 [SIGNOR; PMID 14662762, 24746699]; Ser1668 [SIGNOR; PMID 14662762, 24746699]; Ser1675 [SIGNOR; PMID 14662762, 24746699]; Ser1696 [SIGNOR; PMID 14662762, 24746699]; Ser1717 [SIGNOR; PMID 14662762, 24746699]; Ser1724 [SIGNOR; PMID 14662762, 24746699]; Ser1738 [SIGNOR; PMID 14662762, 24746699]; Ser1766 [SIGNOR; PMID 14662762, 24746699]; Ser1787 [SIGNOR; PMID 14662762, 24746699]; Ser1864 [SIGNOR; PMID 14662762, 24746699]; Ser1871 [SIGNOR; PMID 14662762, 24746699]; Ser1882 [SIGNOR; PMID 14662762, 24746699]; Ser1892 [SIGNOR; PMID 14662762, 24746699]; Ser1899 [SIGNOR; PMID 14662762, 24746699]; Ser1913 [SIGNOR; PMID 14662762, 24746699]; Ser1920 [SIGNOR; PMID 14662762, 24746699]; Ser1927 [SIGNOR; PMID 14662762, 24746699]; Ser1934 [SIGNOR; PMID 14662762, 24746699]; Ser1944 [SIGNOR; PMID 14662762, 24746699]; Ser1951 [SIGNOR; PMID 14662762, 24746699]
9. RARA: Ser77 [RLIMS-P, SIGNOR; PMID 11955452, 16275922, 9230306]
10. RARG: Ser77 [SIGNOR; PMID 10748061]; Ser79 [SIGNOR; PMID 10748061]
11. TP53: Ser33 [SIGNOR; PMID 9372954]; Ser371 [SIGNOR; PMID 9315650]; Ser376 [SIGNOR; PMID 9315650]; Ser378 [SIGNOR; PMID 9315650]

Enzyme: MNAT1
Protein name: CDK-activating kinase assembly factor MAT1